A compound

Properties
  Formula: C25H21N3O3
  Exact mass: 411.1583
  Mol weight: 411.45

Reactions
  Oplophorus luciferin + Oxygen <=> this compound + hn + CO2 (R07128, EC 1.13.12.13)

The compound described above: Oxidized Oplophorus luciferin
KEGG compound C15038
Also called: Coelenteramide

Cross-references
  CAS: 50611-86-4
  PubChem: 17396035
  PDB-CCD: CEI[PDBj]
  NIKKAJI: J671.059J
